Candidate Homo sapiens genes, from OCR of the figure and alias matching: ACLY, FLT4, PKD2L1, CD36, FAT1, PADI4, DHX40

Caption: A. Tissue compartments of a healthy knee joints. ACL: anterior cruciate ligament. PCL: posterior cruciate ligament.B. Tissue compartments of an OA knee joints. ① Pro-inflammatory M1-like macrophages in the synovial lining layer secrete inflammatory cytokines such IL-1, IL-6 and IL-8, as well as cartilage matrix degradation enzymes including MMPs, leading to cartilage degeneration. Although ② Anti-inflammatory M2-like macrophages can release reparative mediators such as IL-4 and IL-10 into joint synovial fluid, these anti-inflammatory molecules are often not sufficient to encounter the catabolic inflammatory response, partially due to high ratio of M1-like to M2-like macrophages []. High-fat diet-induced obesity results in adipocyte hypertrophy in infrapatellar fat pad due to increased lipid storage.③ Hypertrophic adipocytes secrete IL-6, activating ④ macrophages in both synovium and joint fat pad to secrete IL-1 and TNF-α, leading to a vicious inflammatory cycle []. ⑤ Chondrocytes in OA cartilage also secrete MMPs and disintegrin metalloproteinase with thrombospondin motifs (ADAMTs) []. Additionally, ⑥ hypertrophic chondrocytes secrete vascular endothelial growth factor (VEGF) which leads blood vessel invasion into cartilage, an important of step of cartilage and bone remodeling []. Bone remodeling in OA can be driven by several factors. For example, ⑦ synovial macrophages, potentially M2-like phenotype, secrete TGFβ and BMPs, facilitating osteophyte formation. Furthermore, ⑧ osteomacs, a recently discovered phenotype of macrophages within bone marrow, form a canopy over osteoblasts, supporting the bone matrix deposition function of osteoblasts. However, whether osteomacs directly contribute ⑨ subchondral bone sclerosis or ⑩ osteophyte formation in OA remains unknown.C. Tissue compartments of an OA knee joints. It has been suggested that loss of muscle integrity and associated functional deficits due to injury or obesity may alter joint loading, leading to onset of OA. Particularly, ⑪ Pro-fibrotic macrophages activate collagen-producing myofibroblast via the TGFβ signaling pathway. While this reparative process is essential in tissue healing, it may lead to tissue fibrosis if not modulated. ⑫ Currently, the origin and phenotypic plasticity of pro-fibrotic macrophages remains unclear, although some evidence suggests that pro-fibrotic macrophages are associated with anti-inflammatory M2-like macrophages. Interestingly, recent studies demonstrate that bone marrow-derived macrophages can also transdifferentiate into myofibroblasts []. Additionally, ⑬ pro-fibrotic adipocytes, a potential phenotypic switch of adipocyte progenitors due to obesity, can also significantly contribute to tissue fibrosis in muscle []. Ligament injury often leads to abnormal loading forces on cartilage, predisposing the injured joint to OA development. In addition to altered mechanical loading, macrophage-associated inflammation provides an alternative mechanism for OA pathogenesis post-ligament injury. Specifically, ⑭ Pro-inflammatory M1-like macrophages infiltrate into the injury site, releasing IL-1 and MMPs into joint synovial fluid. ⑮ These pro-inflammatory molecules can activate chondrocytes to secrete more ECM degradation enzymes including MMPs and ADAMTs, further accelerating cartilage degradation.
Paper: The Role of Macrophages in Osteoarthritis and Cartilage Repair. Chia-Lung Wu, et al. Osteoarthritis Cartilage. ;28(5):544-554. PMC7214213, F2
Pathway figure: Macrophages in Osteoarthritis and Cartilage Repair
